Methomyl
Tetranychus urticae, Comparative Toxicogenomics Database, MeSH D008724

Interactions in context:
- ACHE protein affects the susceptibility to Methomyl (PMID 11886776)
